Organism: Escherichia coli K-12 MG1655
Location: Cell inner membrane; Multi-pass membrane protein
General function: Involved in transporter activity
Specific function: Specific, proton motive force-dependent high-affinity transporter for xanthine

Metabolites:
Adenine; Guanine; Hydrogen ion; Xanthine

Gene Ontology:
Component: cell part; membrane
Function: transporter activity
Process: establishment of localization; transmembrane transport; transport

References:
PMID 9278503, PMID 7686882, PMID 16738553, PMID 2017136, PMID 16096267

Protein: Xanthine permease XanP (xanP, b3654, UniProt P0AGM9)